NARS1 (asparaginyl-tRNA synthetase)
Signalling relations curated in SPIKE. Organism: Homo sapiens.

Interacts with: IKBKE (Y2H) [PMID 17145710]; PXN (IP) [PMID 16713569]; EDEM1 (IP) [PMID 16713569]; LSM1 (IP) [PMID 16713569]; ATXN1 (IP) [PMID 16713569]; SAV1 (IP) [PMID 16713569]